2,4-dihydroxycinnamoyl-CoA (cpd24121) in ModelSEED biochemistry

formula C30H38N7O19P3S, charge -4, mass 929.0; SMILES CC(C)(COP(=O)([O-])OP(=O)([O-])OC[C@H]1O[C@@H](n2cnc3c(N)ncnc32)[C@H](O)[C@@H]1OP(=O)([O-])[O-])[C@@H](O)C(=O)NCCC(=O)NCCSC(=O)/C=C/c1ccc(O)cc1O; InChIKey PGFXNMKOJHFQIE-ZSELIEHESA-J

Synonyms: (E)-3-(2,4-dihydroxyphenyl)-prop-2-enoyl-CoA; (E)-2,4-dihydroxycinnamoyl-CoA

MetaCyc CPD-14010; ChEBI 142398

Formed in:
- O2 + 2-Oxoglutarate + 4-Coumaroyl-CoA => CO2 + Succinate + 2,4-dihydroxycinnamoyl-CoA (rxn23277, EC 1.14.11.-)
Consumed in:
- 2,4-dihydroxycinnamoyl-CoA => CoA + Umbelliferone (rxn23278)